Text mining of the figure suggests these Homo sapiens genes: NGFR, NTRK2, RHOA, NFKB1, MAPK8, MAPK9, MAPK10, HSPG2, PLCE1, PLCZ1, PLCB1, PLCB2, PLCB3, PLCB4, PLCD1, PLCD3, PLCD4, PLCG1, PLCG2, MAPK1, MAPK3, MAPK11, MAPK12, MAPK13, MAPK14, PIK3CA, PIK3CB, PIK3CD, PIK3CG, PIK3R3, PIK3R4, PIK3R5, PIK3R6, PIK3R1, PIK3R2, KRAS, HRAS, NRAS, AKT1, AKT2, AKT3, EPHB2, PRRT2, PRKCA, PRKCB, PRKCD, PRKCE, PRKCG, PRKCH, PRKCI, PRKCQ, PRKCZ, PRKD3

Caption: The binding of the mature BDNF isoform (m-BDNF) to the tyrosine kinase B (TrkB) receptor leads to dimerization and phosphorylations in the intracellular Trk domains, thereby initiating the cytoplasmic signaling pathways mediated by activation of the phosphatidylinositol 3-kinase (PI3K), the mitogen-activated protein kinase (MAPK), and phospholipase C (PLC). Ultimately, the activation of these pathways leads to dendritic growth and branching, as well as regulation of apoptosis and synaptic plasticity. The binding of the pro-neurotrophin isoform of BDNF (pro-BDNF) to the p75 neurotrophin receptor (p75NTR) leads to the activation of the c-Jun N-terminal kinases (JNK) signaling pathway, which promotes apoptosis, and the RhoA (Ras homolog gene family member) and nuclear factor kappa B (NF-ĸB) signaling pathways, which cause neuronal growth and neuronal survival. Akt, protein kinase B; BDNF, brain-derived neurotrophic factor; DAG, diacylglycerol; ERK, extracellular signal-regulated kinases; IP3, inositol trisphosphate 3; JNK, c-Jun N-terminal kinases; MAPK, mitogen-activated protein kinase; NF-ĸB, nuclear factor kappa B; PI3K, phosphatidylinositol 3-kinase; PCK, protein kinase C; PLC, phospholipase C; RhoA, Ras homolog gene family member; TrkB, tyrosine kinase B
Paper: The Role of BDNF in Multiple Sclerosis Neuroinflammation. Viviana Nociti, et al. Int J Mol Sci. 2023 May;24(9). PMC10178984, F2
Pathway figure: BDNF in Multiple Sclerosis Neuroinflammation
